Pathway figure: Therapeutic potential of SOX family transcription factors in osteoarthritis
Paper: Therapeutic potential of SOX family transcription factors in osteoarthritis. Yue Huang, et al. Ann Med. 2025 Jan 31;57(1). PMC11789227, F3
Automatic matches of the figure's words to Homo sapiens gene names (unchecked): SIRT1, SIRT7, SOX9, ELF3, SFMBT2, USP7, PSMD11, CXCL12, CXCR4, CTNNB1, HMGA2, LIN28A

Caption: The signalling pathway related to SOX9 in OA
